Pathway: 1-deoxy-D-xylulose 5-phosphate biosynthesis
Organism: Lachnoclostridium phytofermentans (strain ATCC 700394 / DSM 18823 / ISDg) (Clostridium phytofermentans)

Class: Metabolic intermediate biosynthesis

Sub-pathway: 1-deoxy-D-xylulose 5-phosphate from D-glyceraldehyde 3-phosphate and pyruvate
Step 1 of 1: 1-deoxy-D-xylulose-5-phosphate synthase, gene dxs (Cphy_2511), UniProt A9KMB8, EC 2.2.1.7
  D-glyceraldehyde 3-phosphate + pyruvate + H(+) = 1-deoxy-D-xylulose 5-phosphate + CO2 [RHEA:12605]
  Cofactors: Mg(2+), thiamine diphosphate
  Evidence for the pathway: by sequence model
